beta-Alanine metabolism in Homo sapiens
Subsystem of RECON1, a genome-scale metabolic model of Homo sapiens. It holds 11 reactions and 20 genes.

1. 3-hydroxyisobutyryl-CoA hydrolase (3HPCOAHYD), EC 3.1.2.4
   3-Hydroxypropionyl-CoA + H2O -> 3-Hydroxypropanoate + Coenzyme A + H+  (cytosol)
   Genes: HIBCH or HIBCH

2. Beta-Aminopropion aldehyde:NAD+ oxidoreductase (m) (BAMPPALDOXm)
   Beta-Aminopropion aldehyde + H2O + Nicotinamide adenine dinucleotide -> Beta-Alanine + 2 H+ + Nicotinamide adenine dinucleotide - reduced  (mitochondria)
   Genes: ALDH4A1 or ALDH4A1 or ALDH2 or ALDH1B1

3. 3-Aminopropanoate:2-oxoglutarate aminotransferase (m) (APAT2rm), EC 2.6.1.55, 2.6.1.19
   2-Oxoglutarate + Beta-Alanine <-> L-Glutamate + Malonate semialdehyde  (mitochondria)
   Genes: ABAT or ABAT

4. Aspartate 1-decarboxylase (ASP1DC), EC 4.1.1.15, 4.1.1.11
   L-Aspartate + H+ -> Beta-Alanine + CO2  (cytosol)
   Genes: GAD1 or GAD1

5. Nalpha-(beta-alanyl)-L-histidine hydrolase IR (NBAHH_ir)
   L-Carnosine + H2O -> Beta-Alanine + L-Histidine  (cytosol)
   Genes: CNDP1

6. 3-Hydroxypropionyl-CoA hydro-lyase, mitochondria (PRPNCOAHYDm), EC 4.2.1.17, 4.2.1.116
   H2O + Propenoyl-CoA -> 3-Hydroxypropionyl-CoA  (mitochondria)
   Genes: (HADHB and HADHA) or ECHS1 or AUH

7. Propenoyl-CoA hydrolase (x) (PRPNCOAHYDx), EC 4.2.1.17, 4.2.1.116
   H2O + Propenoyl-CoA -> 3-Hydroxypropionyl-CoA  (peroxisome/glyoxysome)
   Genes: EHHADH

8. Spermidine:(acceptor) oxidoreductase (SPMDOX)
   H2O + O2 + Spermidine -> 1 3 Diaminopropane + 4-Aminobutanal + Hydrogen peroxide  (cytosol)

9. 1,3-Diaminopropane:oxygen oxidoreductase (deaminating) (13DAMPPOX)
   1 3 Diaminopropane + H2O + O2 -> Beta-Aminopropion aldehyde + Hydrogen peroxide + Ammonium  (cytosol)
   Genes: AOC1 or AOC2 or AOC2 or AOC3

10. Beta-Aminopropion aldehyde NAD+ oxidoreductase (BAMPPALDOX)
   Beta-Aminopropion aldehyde + H2O + Nicotinamide adenine dinucleotide -> Beta-Alanine + 2 H+ + Nicotinamide adenine dinucleotide - reduced  (cytosol)
   Genes: ALDH1A2 or ALDH9A1 or ALDH1A1 or ALDH7A1 or ALDH1A2 or ALDH1A2 or ALDH3A2

11. Aminobutyraldehyde dehydrogenase (ABUTD), EC 1.2.1.19, 1.2.1.3, 1.2.1.-
   4-Aminobutanal + H2O + Nicotinamide adenine dinucleotide -> 4-Aminobutanoate + 2 H+ + Nicotinamide adenine dinucleotide - reduced  (cytosol)
   Genes: ALDH9A1